mianserin
Type: synthetic organic, approved drug

Targets:
1. 5-HT1B receptor [Htr1b] (antagonist; pKi 8.3; mouse; PMID 1557407)
2. 5-HT2A receptor [HTR2A] (antagonist; pKi 7.7-9.6; human; PMID 10611634, 15322733, 15107597)
3. 5-HT2A receptor [Htr2a] (antagonist; pKi 8.4-9.0; rat; PMID 9655845, 8876023)
4. 5-HT2B receptor [HTR2B] (antagonist; pKi 7.9-8.8; human; PMID 15322733, 9459568, 10455251)
5. 5-HT2B receptor [Htr2b] (antagonist; pKi 7.3; rat; PMID 8450835)
6. 5-HT2C receptor [Htr2c] (antagonist; pKi 8.8-9.4; rat; PMID 8876023, 9282936)
7. 5-HT2C receptor [HTR2C] (antagonist, inverse agonist; pKi 8.3-9.2; human; PMID 10611634, 15322733, 10217294)
8. 5-HT6 receptor [HTR6] (antagonist; pKi 6.9-7.3; human; PMID 8522988, 9730917, 9284367)
9. 5-HT6 receptor [Htr6] (antagonist; pKi 6.9-7.4; rat; PMID 7680751, 9225298, 9730917)
10. 5-HT7 receptor [HTR7] (antagonist; pKi 7.3-7.6; human; PMID 9298538)
11. 5-HT7 receptor [Htr7] (antagonist; pKi 7.0; mouse; PMID 8394987)
12. 5-HT7 receptor [Htr7] (antagonist; pKi 7.0-7.4; rat; PMID 8394362, 8397408)
13. α1A-adrenoceptor [ADRA1A] (antagonist; pKi 7.6; human; PMID 11459121)
14. α1B-adrenoceptor [ADRA1B] (antagonist; pKi 7.4; human; PMID 11459121)
15. α1D-adrenoceptor [ADRA1D] (antagonist; pKi 7.5; human; PMID 11459121)
16. LPA1 receptor [LPAR1] (antagonist; pIC50 7.0; human; PMID 32007501)
17. NET [Slc6a2] (inhibitor, inhibition; pKi 7.6; rat; PMID 6747993)